Pathway figure: Interaction between Metformin, Folate and Vitamin B12 and the Potential Impact on Fetal Growth and Long-Term Metabolic Health in Diabetic Pregnancies
Paper: Interaction between Metformin, Folate and Vitamin B12 and the Potential Impact on Fetal Growth and Long-Term Metabolic Health in Diabetic Pregnancies. Manon D. Owen, et al. Int J Mol Sci. 2021 Jun;22(11):5759. PMC8198407, F3
Automatic matches of the figure's words to Homo sapiens gene names (unchecked): MTHFR, MTRR, MTHFD1, DHFR
Automatic matches of the figure's words to Mus musculus gene names (unchecked): Mthfr, Mtrr, thf, Mthfd1, Dhfr

Caption: Disturbed one carbon metabolism induced by metformin. Metformin reduces vitamin B12, thus impairing the methylation cycle and leading to increased Hcy levels, which are cytotoxic, and hypomethylation of proteins and nucleic acids, which may cause epigenetic changes. The folate cycle is also disturbed by metformin’s antifolate-like activity, thereby reducing pyrimidine and purine synthesis and disrupting cell growth and proliferation. DHFR, dihydrofolate reductase; DNMTs, DNA methyltransferase; MAT, methionine adenosyltransferase; MTHFD1, methylenetetrahydrofolate dehydrogenase 1; MTHFR, methylenetetrahydrofolate reductase; MTRR, methyltransferase reductase; SAH, S adenosyl L homocysteine; SAHH, adenosylhomocysteinase; SAM, S-adenosyl methionine; THF, tetrahydrofolate. Black arrows indicate cellular pathway. Orange arrows indicate putative effects of metformin. Figure created using Biorender.com.
